hypothetical protein (PA3355)

Organism: Pseudomonas aeruginosa PAO1
Location: Cytoplasmic Membrane
General function: transmembrane transport